# N,N-Dimethylaniline N-oxide
KEGG compound C01183

Properties:
- Formula: C8H11NO
- Exact mass: 137.0841
- Mol weight: 137.18

Reactions:
- N,N-Dimethylaniline + Oxygen + NADPH + H+ <=> N,N-Dimethylaniline N-oxide + NADP+ + H2O (R03344, EC 1.14.13.8)
- N,N-Dimethylaniline N-oxide <=> N-Methylaniline + Formaldehyde (R03345, EC 4.1.2.24)

Cross-references:
- PubChem: 4410
- ChEBI: 17735
- J-GLOBAL: J195.157B
